Pathway figure: Epigenetic Mechanisms Influencing Therapeutic Response in Breast Cancer
Paper: Epigenetic Mechanisms Influencing Therapeutic Response in Breast Cancer. Amaia Arruabarrena-Aristorena, et al. Front Oncol. 2022;12:924808. PMC9239340, F1

Caption: Mechanism of action of classical and novel endocrine therapies. Schematic diagram depicting, on the left, the canonical estrogen receptor (ER) activating signaling cascade and potential downstream interactor types; and on the right, the different mechanisms of disruption of this signaling pathway upon distinct endocrine therapy strategies, such as, aromatase inhibitors (AI, 1), selective ER modulators (SERMs, 2), selective ER degraders (SERDs, 3) and proteolysis targeting chimeras (PROTACs, 4). E2, estrogen; ER, estrogen receptor; T, tamoxifen; F, fulvestrant; E3, E3 ligase; HMT, histone methyltransferase; HAT, histone acetyltransferase; coA/R, co-activator/repressor; PF, pioneer factor; TSS, transcription start site; ERE, estrogen response element.
